SynGO synapse annotation of Grid2ip
GO-CAM causal activity model. Organism: Mus musculus.
Rationale: Long-term depression (LTD) at parallel fiber-Purkinje cell synapses is enhanced in delphilin KO mice. Ca2+ influx through voltage-gated Ca2+ channels, mGluR1 activation and AMPA receptor activation are required to induce LTD. When the calcium buffer EGTA (10 mM) was introduced into a Purkinje cell, LTD was strongly suppressed in the wild-type mice but only weakly in the mutant mice (Fig. 4B). These results suggest that LTD was induced with less intracellular Ca2+ in the mutant mice. This ticket is related to ticket ID 4511.. Experimental description: LTD induction was facilitated at PF-PC synapses in Delphilin mutant mice (page 1, e2297). And: ...backcrossed 5 times to theC57BL/6 strain,
Gene products: Grid2ip

Annotated activities:
1. activity of Grid2ip [knockout, patch-clamp recording: PMID 18509461]
   part of: regulation of postsynaptic cytosolic calcium ion concentration (occurs in cerebellar granule cell to Purkinje cell synapse) [PMID 18509461]

2. activity of Grid2ip [knockout, patch-clamp recording: PMID 18509461]
   part of: regulation of postsynaptic cytosolic calcium ion concentration (occurs in glutamatergic synapse (part of cerebellum)) [PMID 18509461]